A lipid-related gene of Rattus norvegicus (LIPID MAPS Proteome Database).

KEGG pathways: Glycosphingolipid biosynthesis - ganglio series; Metabolic pathways
GO function: sialyltransferase activity (IEA)
GO process: protein glycosylation (IEA)
GO component: integral component of Golgi membrane (IEA)
Domains: Glycosyl transferase, family 29; Sialyltransferase

Together, these records describe St6galnac5, ST6 (alpha-N-acetyl-neuraminyl-2,3-beta-galactosyl-1,3)-N-acetylgalactosaminide alpha-2,6-sialyltransferase 5 (Rattus norvegicus).